R1128 biosynthetic gene cluster from Streptomyces sp. R1128 (MIBiG BGC0000261)

Organism: Streptomyces sp. R1128 (NCBI taxon 140437)
Biosynthetic class: PKS
Locus: AF293442.1
Annotation: completeness unknown, quality questionable.

Compounds
- R1128: bioactivity: cytotoxic

Genes, in cluster order
- zhuA (AAG30188.1): chain length factor. predicted role: biosynthetic; domain order PKS_KS(Iterative-KS)
- zhuB (AAG30189.1): beta-ketoacylsynthase I. predicted role: biosynthetic; domain order PKS_KS(Iterative-KS)
- zhuC (AAG30190.1): acyl transferase. predicted role: biosynthetic, additional; domain order PKS_AT
- zhuD (AAG30191.1): biotin carboxylase. predicted role: biosynthetic, additional; domains ATP-grasp, Dala_Dala_lig_C
- zhuE (AAG30192.1): biotin carboxylase carrier protein
- zhuF (AAG30193.1): acetyl carboxylase. predicted role: biosynthetic, additional
- zhuG (AAG30194.1): acyl carrier protein. predicted role: biosynthetic, additional; domain order PP-binding
- zhuH (AAG30195.1): beta-ketoacylsynthase III. predicted role: biosynthetic, additional; domains fabH
- zhuI (AAG30197.1): cyclase. predicted role: biosynthetic, additional; domain order Polyketide_cyc2
- zhuJ (AAG30196.1): cyclase
- zhuK (AAG30198.1): oxygenase. predicted role: biosynthetic, additional
- zhuL (AAG30199.1): enantiomer selective amidase. predicted role: biosynthetic, additional
- zhuM (AAG30200.1): oxygenase. predicted role: biosynthetic, additional
- zhuN (AAG30201.1): acyl carrier protein. predicted role: biosynthetic, additional; domain order PP-binding

References: PMID 10931852